CP 47497
Mus musculus, Comparative Toxicogenomics Database, MeSH C036088

Interactions in context:
- [AM 251 binds to and results in decreased activity of CNR1 protein] which results in decreased susceptibility to CP 47497 (PMID 21907772, 24211273)
- [AM 251 binds to and results in decreased activity of CNR1 protein] which results in decreased susceptibility to CP 47497 analog (PMID 21907772, 24211273)
- CNR1 protein affects the susceptibility to CP 47497 (PMID 24211273)
- CNR1 protein affects the susceptibility to CP 47497 analog (PMID 24211273)

Effects on cell and tissue processes:
- [Dronabinol results in increased associative learning] which results in increased susceptibility to CP 47497 (PMID 27149200)
- CNR1 gene mutant form inhibits the reaction [CP 47497 results in decreased behavioral response to pain], in Tail (PMID 27535976)
- CNR1 protein promotes the reaction [CP 47497 results in decreased behavioral response to pain], in Tail (PMID 27149200)
- CP 47497 results in decreased behavioral response to pain, in Tail (PMID 27149200, 27535976, 28442584)
- [CP 47497 results in increased response to organic substance] inhibits the reaction [CP 47497 results in decreased behavioral response to pain], in Tail (PMID 27149200)
- [CP 47497 results in increased response to organic substance] inhibits the reaction [Dronabinol results in decreased behavioral response to pain], in Tail (PMID 27149200)
- Rimonabant inhibits the reaction [CP 47497 results in decreased behavioral response to pain], in Tail (PMID 27149200, 28442584)
- [AM 251 binds to and results in decreased activity of CNR1 protein] inhibits the reaction [CP 47497 affects cellular response to toxic substance], in Prosencephalon, Neurons, Cells, Cultured (PMID 24211273)
- [AM 251 binds to and results in decreased activity of CNR1 protein] inhibits the reaction [CP 47497 analog affects cellular response to toxic substance], in Prosencephalon, Neurons, Cells, Cultured (PMID 24211273)
- CP 47497 affects cellular response to toxic substance, in Prosencephalon, Neurons, Cells, Cultured (PMID 24211273)
- CP 47497 analog affects cellular response to toxic substance, in Prosencephalon, Neurons, Cells, Cultured (PMID 24211273)
- CP 47497 results in increased heat dissipation, in Body Regions (PMID 28442584)
- Rimonabant inhibits the reaction [CP 47497 results in increased heat dissipation], in Body Regions (PMID 28442584)
- CNR1 protein promotes the reaction [CP 47497 results in decreased locomotory behavior] (PMID 27149200)
- CP 47497 results in decreased locomotory behavior (PMID 27149200)
- Rimonabant inhibits the reaction [CP 47497 results in decreased locomotory behavior] (PMID 27149200)
- CP 47497 results in increased positive regulation of G protein-coupled receptor signaling pathway, in Brain, Subcellular Fractions (PMID 27149200)
- CNR1 gene mutant form inhibits the reaction [CP 47497 results in increased positive regulation of GTP binding], in Cerebellum, Microsomes (PMID 27535976)
- CNR1 gene mutant form inhibits the reaction [CP 47497 results in increased positive regulation of GTP binding], in Spinal Cord, Microsomes (PMID 27535976)
- CP 47497 results in increased positive regulation of GTP binding, in Cerebellum, Microsomes (PMID 27535976)
- CP 47497 results in increased positive regulation of GTP binding, in Spinal Cord, Microsomes (PMID 27535976)
- CP 47497 affects positive regulation of neuron apoptotic process, in Prosencephalon, Neurons, Cells, Cultured (PMID 24211273)
- CP 47497 analog affects positive regulation of neuron apoptotic process, in Prosencephalon, Neurons, Cells, Cultured (PMID 24211273)
- [AM 251 binds to and results in decreased activity of CNR1 protein] inhibits the reaction [CP 47497 affects positive regulation of neuron death], in Prosencephalon, Neurons, Cells, Cultured (PMID 24211273)
- [AM 251 binds to and results in decreased activity of CNR1 protein] inhibits the reaction [CP 47497 analog affects positive regulation of neuron death], in Prosencephalon, Neurons, Cells, Cultured (PMID 24211273)
- CP 47497 results in increased response to organic substance (PMID 27149200)
